glutaconate CoA-transferase, subunit A
KEGG ortholog K01039
Symbol: gctA
EC: 2.8.3.12

[Reactions catalysed]
  Acetyl-CoA + 2-Hydroxyglutarate <=> Acetate + 2-Hydroxyglutaryl-CoA (R04000)
  Acetyl-CoA + Acrylic acid <=> Acetate + Propenoyl-CoA (R05509)

[Pathways]
  Styrene degradation (map00643)
  Butanoate metabolism (map00650)
  Metabolic pathways (map01100)
  Microbial metabolism in diverse environments (map01120)

[Functional classification]
  Enzymes > 2. Transferases > 2.8  Transferring sulfur-containing groups > 2.8.3  CoA-transferases > 2.8.3.12  glutaconate CoA-transferase

[Genes in model organisms]
  Pseudomonas aeruginosa PAO1: PA0226

[Cross-references]
  GO: 0018730

[References]
  Mack M et al. Location of the two genes encoding glutaconate coenzyme A-transferase at the beginning of the hydroxyglutarate operon in Acidaminococcus fermentans. Eur J Biochem 226:41-51 (1994) PMID:7957258
